An enzyme

Reaction
* (S)-ureidoglycolate + H2O = glyoxylate + 2 NH3 + CO2

Reactions in KEGG
* (S)-Ureidoglycolate + H2O <=> Glyoxylate + 2 Ammonia + CO2 (R00469)

Substrates
* (S)-ureidoglycolate; H2O

Products
* glyoxylate; NH3; CO2

Pathways
* Purine metabolism (map00230)
* Metabolic pathways (map01100)
* Microbial metabolism in diverse environments (map01120)

This enzyme is ureidoglycolate amidohydrolase.
EC 3.5.1.116
Class: Hydrolases > Acting on carbon-nitrogen bonds, other than peptide bonds > In linear amides
Systematic name: (S)-ureidoglycolate amidohydrolase (decarboxylating)
Also called: ureidoglycolate hydrolase; UAH (gene name)

Comment
* This plant enzyme is involved in the degradation of ureidoglycolate, an intermediate of purine degradation. Not to be confused with EC 4.3.2.3, ureidoglycolate lyase, which releases urea rather than ammonia.

Orthologs
* ureidoglycolate amidohydrolase (UAH, K18151): Arabidopsis UAH

History
* EC 3.5.1.116 created 1992 as EC 3.5.3.19, transferred 2014 to EC 3.5.1.116

References
* Winkler RG et al. Ureide Catabolism in Soybeans : III. Ureidoglycolate Amidohydrolase and Allantoate Amidohydrolase Are Activities of an Allantoate Degrading Enzyme Complex. Plant Physiol 86:1084-1088 (1988) PMID:16666035
* Wells XE and Lees EM. Ureidoglycolate amidohydrolase from developing French bean fruits (Phaseolus vulgaris [L.].). Arch Biochem Biophys 287:151-9 (1991) PMID:1910298
* Werner AK et al. Ureide catabolism in Arabidopsis thaliana and Escherichia coli. Nat Chem Biol 6:19-21 (2010) PMID:19935661
